IGHV3-30: pathway-derived functional interactions
Reactome functional interaction network. Organism: Homo sapiens.

- IGHV3-30 acts on [catalysis, same complex, shared input] VAV2, VAV3.
- IGHV3-30 acts on [catalysis] C2, C4A, C4B, GAB2, GRAP2, ITK, LAT, LAT2, LCP2, PRKCQ, RAC1, SHC1, TEC.
- IGHV3-30 acts on and is acted on by [activation, catalysis, same complex, shared input] C1QA, C1QB, C1QC.
- IGHV3-30 acts on and is acted on by [catalysis, same complex, shared input] BLNK, BTK, CD247, CD3G, CD79A, CD79B, FCGR1A, FCGR2A, FCGR3A, GRB2, IGHD, IGHG1, IGHG2, IGHG3, IGHG4, IGHM, IGHV1-2, IGKC, IGKV1-12, IGKV1-16, IGKV1-17, IGKV1-33, IGKV1-39, IGKV1-5, IGKV1D-12, IGKV1D-16, IGKV2-29, IGKV2-30, IGKV2D-28, IGKV2D-30, IGKV2D-40, IGKV3-11, IGKV3-15, IGKV3-20, IGKV3D-20, IGKV4-1, IGKV5-2, IGLC1, IGLC2, IGLC3, IGLC6, IGLC7, IGLV, IGLV1-40, IGLV1-44, IGLV1-47, IGLV1-51, IGLV2-11, IGLV2-14, IGLV2-23, IGLV2-8, IGLV3-1, IGLV3-19, IGLV3-21, IGLV3-25, IGLV3-27, IGLV6-57, IGLV7-43, NCK1, PLCG1, PLCG2, SH3KBP1, SOS1, V1-11, V1-13, V1-16, V1-20, V1-3, V1-5, V1-7, V1-9, V2-11, V2-15, V2-17, V2-19, V2-8, V3-2, V3-3, V3-4, V4-1, V4-2, V4-6, V5-1, V5-4, V5-6, VAV1.
- IGHV3-30 acts on and is acted on by [catalysis, shared input] IGHV, IGHV1-46, IGHV1-69, IGHV2-5, IGHV2-70, IGHV3-11, IGHV3-13, IGHV3-23, IGHV3-33, IGHV3-48, IGHV3-53, IGHV3-7, IGHV3-9, IGHV4-34, IGHV4-39, IGHV4-59, IGHV7-81.
- IGHV3-30 inhibits (-) and is acted on by [catalysis, inhibition, same complex] LYN.
- IGHV3-30 inhibits (-) and is acted on by [catalysis, inhibition] BLK, FYN.
- IGHV3-30 is acted on by [activation] CRP.
- IGHV3-30 is acted on by [catalysis, inhibition, same complex, shared input] SYK.
- IGHV3-30 is acted on by [catalysis] FGR, HCK, SRC, YES1.
- IGHV3-30 is functionally linked, without direction, to [same complex, same reaction, shared input] CD22, PTPN6.
- IGHV3-30 is functionally linked, without direction, to [same complex, shared input] CRK, DOCK1, ELMO1, ELMO2, FCAMR, FCER1A, FCER1G, FCGR2B, IGLL1, MS4A2, PIK3CA, PIK3CB, PIK3R1, PIK3R2, SERPING1, VPREB1, VPREB3.
- IGHV3-30 is functionally linked, without direction, to [same complex] AMBP, C1R, C1S, IGHA1, IGHA2, IGHE, JCHAIN.
- IGHV3-30 is functionally linked, without direction, to [shared input] ACTR2, ACTR3, ARPC1A, ARPC1B, ARPC2, ARPC3, ARPC4, ARPC5, MYH2, MYO1C.